mono(ethylene terephthalate) hydrolase
KEGG ortholog K21105
EC: 3.1.1.102

[Reactions catalysed]
- 4-(2-Hydroxyethoxycarbonyl)benzoate + H2O <=> Terephthalate + Ethylene glycol (R11541)

[Pathways]
- Polycyclic aromatic hydrocarbon degradation (map00624)
- Metabolic pathways (map01100)
- Microbial metabolism in diverse environments (map01120)

[Functional classification]
- Enzymes > 3. Hydrolases > 3.1  Acting on ester bonds > 3.1.1  Carboxylic-ester hydrolases > 3.1.1.102  mono(ethylene terephthalate) hydrolase

[References]
- Yoshida S et al. A bacterium that degrades and assimilates poly(ethylene terephthalate). Science 351:1196-9 (2016) PMID:26965627
